Selenocysteinyl-tRNA(Sec) biosynthesis in Shigella boydii serotype 18 (strain CDC 3083-94 / BS512)

Class: Aminoacyl-tRNA biosynthesis

Sub-pathway: L-seryl-tRNA(Sec) from L-serine and tRNA(Sec)
Step 1 of 1: Serine--tRNA ligase, gene serS (SbBS512_E2435), UniProt B2TUI5, EC 6.1.1.11
  tRNA(Ser) + L-serine + ATP = L-seryl-tRNA(Ser) + AMP + diphosphate + H(+) [RHEA:12292]
  tRNA(Sec) + L-serine + ATP = L-seryl-tRNA(Sec) + AMP + diphosphate + H(+) [RHEA:42580]
  Location: Cytoplasm
  Evidence for the pathway: by sequence model

Sub-pathway: selenocysteinyl-tRNA(Sec) from L-seryl-tRNA(Sec) (bacterial route)
Step 1 of 1: L-seryl-tRNA(Sec) selenium transferase, gene selA (SbBS512_E4006), UniProt B2U5A3, EC 2.9.1.1
  L-seryl-tRNA(Sec) + selenophosphate + H(+) = L-selenocysteinyl-tRNA(Sec) + phosphate [RHEA:22728]
  Cofactors: pyridoxal 5'-phosphate
  Location: Cytoplasm
  Evidence for the pathway: by sequence model
